MNXR117048: diaminobutyryl-citryl-ethanolamino-alpha-ketoglutarate synthetase

Reaction: diaminobutyryl-citryl-ethanolamino-alpha-ketoglutarate (MNXM11357) + diphosphate (MNXM11) + H(+) (MNXM1) + AMP (MNXM728294) = 2-oxoglutarate (MNXM1368744) + ATP (MNXM3) + diaminobutyryl-citryl-ethanolamine (MNXM8538)
Mass and charge balanced.
Compounds:
- diaminobutyryl-citryl-ethanolamino-alpha-ketoglutarate (MNXM11357; metacycM:CPD-12580), C17H23N3O12, charge -2, SMILES [NH3+]C(CCNC(=O)CC(O)(CC(=O)OCCN1C(=O)CCC1(O)C(=O)[O-])C(=O)[O-])C(=O)[O-]
- diphosphate (MNXM11; chebi:33019), HO7P2, charge -3, SMILES [H]OP(=O)([O-])OP(=O)([O-])[O-]
- H(+) (MNXM1; mnx:PROTON), H, charge 1, SMILES [H+]
- AMP (MNXM728294; chebi:456215), C10H12N5O7P, charge -2, SMILES NC1=NC=NC2=C1N=CN2[C@@H]1O[C@H](COP(=O)([O-])[O-])[C@@H](O)[C@H]1O
- 2-oxoglutarate (MNXM1368744; chebi:16810), C5H4O5, charge -2, SMILES O=C([O-])CCC(=O)C(=O)[O-]
- ATP (MNXM3; chebi:30616), C10H12N5O13P3, charge -4, SMILES NC1=NC=NC2=C1N=CN2[C@@H]1O[C@H](COP(=O)([O-])OP(=O)([O-])OP(=O)([O-])[O-])[C@@H](O)[C@H]1O
- diaminobutyryl-citryl-ethanolamine (MNXM8538; metacycM:CPD-12578), C12H21N3O8, charge 0, SMILES [NH3+]CCOC(=O)CC(O)(CC(=O)NCCC([NH3+])C(=O)[O-])C(=O)[O-]
EC numbers: 6.3.2

The same reaction in each source database:
- MetaCyc RXN-11612: diaminobutyryl-citryl-ethanolamine + ATP + 2-oxoglutarate => H+ + diaminobutyryl-citryl-ethanolamino-alpha-ketoglutarate + AMP + diphosphate
- ModelSEED rxn21990 (diaminobutyryl-citryl-ethanolamino-alpha-ketoglutarate synthetase; RXN-11612.c): ATP + 2-Oxoglutarate + diaminobutyryl-citryl-ethanolamine = PPi + AMP + 2 H+ + diaminobutyryl-citryl-ethanolamino-alpha-ketoglutarate
